Lewy body formation
Parkinson's Disease Map. Organism: Homo sapiens.

Reactions and influences:
1. ST13 [neuron] activates HSP70 family (HSPA6) [neuron] (PMID 19768775)
2. HSP70 family (HSPA6) [neuron] inhibits fibril (SNCA) [neuron] (PMID 22219275, 23594135)
3. protofibril (SNCA) [neuron] => SNCA [neuron] (catalysed by HSP70 family (HSPA6) [neuron], HSPB1 [neuron]; PMID 24866403)
4. HSP70 family (HSPA6) [neuron] inhibits protofibril (SNCA) [neuron] (PMID 24866403)
5. fibril (SNCA) [neuron] => fibril (SNCA) [Lewy body] (transport; PMID 19524782)
6. SNCA [neuron] => misfolded (SNCA) [neuron] (catalysed by ROS [neuron], NO [neuron]; PMID 10747881, 22424229, 16247008, 11588178, 21841800)
7. misfolded (SNCA) [neuron] => protofibril (SNCA) [neuron] (catalysed by ROS [neuron], NO [neuron]; inhibited by PARK7 {SO2H@C106, active} [neuron], geldanamycin [neuron]; PMID 10747881, 15502874, 22424229, 16247008, 11588178, 25058424, 15358157)
8. misfolded (SNCA) [neuron] => misfolded (SNCA) [Lewy body] (transport; PMID 20961626)
9. protofibril (SNCA) [neuron] => protofibril (SNCA) [Lewy body] (transport; PMID 20961626)
10. protofibril (SNCA) [neuron] => protofibril (SNCA {ubiquitinated}) [neuron] (catalysed by PRKN [neuron]; PMID 22372633, 23912309, 20074049, 21235576)
11. protofibril (SNCA) [neuron] => fibril (SNCA) [neuron] (inhibited by dopamine [Lewy body], L-dopa [Lewy body], geldanamycin [neuron]; catalysed by HSP90 [neuron]; PMID 23748003, 22424229, 16247008, 22014436, 11588178, 11701929, 17588900, 15358157)
12. HDAC6 {active} [neuron] + protofibril (SNCA {ubiquitinated}) [neuron] + SQSTM1 [neuron] => perinuclear aggresome (fibril (SNCA {ubiquitinated}):SQSTM1:HDAC6 {active}) [neuron] (catalysed by dynein (DYNLL1:DYNLL2) [neuron]; PMID 22372633, 23912309, 21235576)
13. perinuclear aggresome (fibril (SNCA {ubiquitinated}):SQSTM1:HDAC6 {active}) [neuron] activates aggrephagy [neuron] (PMID 22372633, 23912309, 20075865, 21235576)
14. perinuclear aggresome (fibril (SNCA {ubiquitinated}):SQSTM1:HDAC6 {active}) [neuron] => HDAC6 [Lewy body] + fibril (SNCA) [Lewy body] + SQSTM1 [Lewy body] (PMID 22372633, 23912309, 21235576)
15. SNCA {mutated A53T} [neuron] activates fibril (SNCA) [neuron] (PMID 22424229)
16. SNCA {mutated A30P} [neuron] activates fibril (SNCA) [neuron] (PMID 22424229)
17. SNCA {phosphorylated at S129} [neuron] => misfolded (SNCA) [neuron] (catalysed by ROS [neuron], NO [neuron]; PMID 10747881, 11588178, 20961626)
18. HSPB1 [neuron] inhibits protofibril (SNCA) [neuron] (PMID 24866403)
19. SIRT2 [neuron] => SIRT2 [neuron] (catalysed by AGK2 [neuron], AK7 [neuron]; PMID 25608039, 17588900)
20. SIRT2 [neuron] activates fibril (SNCA) [neuron] (PMID 17588900)
21. SIRT2 [neuron] activates protofibril (SNCA) [neuron] (PMID 17588900)
22. ATP13A2 [neuron] => ATP13A2 [Lewy body] (uncertain step; PMID 22647602)

Genes: HSPA6, DYNLL1, DYNLL2, SQSTM1, HDAC6, SNCA, RAB7B, GABARAPL2, ST13, LRRK2, PARK7, NUB1, UCHL1, HSPB1, SIRT2, PRKN, NEDD4, RAB7A, GABARAP, MAPT, GABARAPL1, MAP1LC3A, DNAJB9, PINK1, SNCAIP, ATP13A2

Small molecules and drugs: geldanamycin, L-dopa, ROS, NO, AK7, dopamine, AGK2

Outcomes and processes: aggrephagy